Isopentenyl diphosphate biosynthesis via DXP pathway in Ehrlichia chaffeensis (strain ATCC CRL-10679 / Arkansas)

Class: Isoprenoid biosynthesis

Sub-pathway: isopentenyl diphosphate from 1-deoxy-D-xylulose 5-phosphate
Step 1 of 6: 1-deoxy-D-xylulose 5-phosphate reductoisomerase, gene dxr (ECH_0557), UniProt Q2GGR4, EC 1.1.1.267
  1-deoxy-D-xylulose 5-phosphate + NADPH + H(+) => 2-C-methyl-D-erythritol 4-phosphate + NADP(+) [RHEA:13717]
  Cofactors: Mg(2+), Mn(2+)
  Function: Catalyzes the NADPH-dependent rearrangement and reduction of 1-deoxy-D-xylulose-5-phosphate (DXP) to 2-C-methyl-D-erythritol 4-phosphate (MEP).
  Evidence for the pathway: by sequence model
Step 3 of 6: 4-diphosphocytidyl-2-C-methyl-D-erythritol kinase, gene ispE (ECH_0757), UniProt Q2GG78, EC 2.7.1.148
  4-CDP-2-C-methyl-D-erythritol + ATP = 4-CDP-2-C-methyl-D-erythritol 2-phosphate + ADP + H(+) [RHEA:18437]
  Evidence for the pathway: by sequence model
Step 4 of 6: 2-C-methyl-D-erythritol 2,4-cyclodiphosphate synthase, gene ispF (ECH_0156), UniProt Q2GHV0, EC 4.6.1.12
  4-CDP-2-C-methyl-D-erythritol 2-phosphate = 2-C-methyl-D-erythritol 2,4-cyclic diphosphate + CMP [RHEA:23864]
  Cofactors: a divalent metal cation
  Function: Involved in the biosynthesis of isopentenyl diphosphate (IPP) and dimethylallyl diphosphate (DMAPP), two major building blocks of isoprenoid compounds. Catalyzes the conversion of 4-diphosphocytidyl-2-C-methyl-D-erythritol 2-phosphate (CDP-ME2P) to 2-C-methyl-D-erythritol 2,4-cyclodiphosphate (ME-CPP) with a corresponding release of cytidine 5-monophosphate (CMP).
  Evidence for the pathway: by sequence model
